Bacterial and viral induced expression of IL22
Enterocytes, fibroblasts and myeloid cells synergize in anti-bacterial and anti-viral pathways with IL22 as the central cytokine. Jean Paul ten Klooster, et al. Commun Biol. 2021;4:631. PMC8160143, F8

Bacterial-derived products, such as LPS and Pam3, can induce SAA1 (humans) or SAA3 (mouse), which can trigger dendritic cells or macrophages to produce IL1α and in turn, IL1α can induce the expression of IL6 in fibroblasts. In addition, SAA1 can also induce the expression of IL6 in fibroblasts in the absence of macrophages of dendritic cells. The secreted IL6 can then induce the expression of IL22 in T cells and this expression can be enhanced by IL7, which can be secreted by IEC. Moreover, the secretion of IL7 by IEC, can be enhanced by IL22, resulting in a positive feedback loop for IL22 induction and eventually giving higher expression of Reg3β and Reg3γ. Alternatively, LPS can directly activate sampling DCs and macrophages or activate these cells after intestinal damage, resulting in a strong immune response with high induction of IL6, IL1α, IL1β, TNFα, and subsequent IL22 induction, in which case TNFα enhances the IL6-induced IL22 production by T cells. A viral pathway involving IFNβ1 can also induce IL22 via IL7 produced by IEC and fibroblast- secreted IL6, after which anti-viral proteins (AVPs) can be induced by IL22.

Possible Homo sapiens genes, matched automatically to the figure's text: SAA1, IL6, IL1A, TNF, IL22, IL7, IFNB1
